Organism: Homo sapiens

Regulation collected from pathway and interaction resources:
Signalling regulators without a cited paper, each inhibits [this gene product]: GNB5, RGS9, RGS9BP [Wang]

Intercellular roles and location: intracellular, plasma membrane, receptor, transmembrane

Target: PDE6C
Identifier: P51160
Protein name: Cone cGMP-specific 3',5'-cyclic phosphodiesterase subunit alpha'